Organism: Homo sapiens

Regulation collected from pathway and interaction resources:
CUL3+RBX1+SKP1 complex inhibits [this gene product] [SIGNOR; PMID 25270598]
KCTD17 (BTB/POZ domain-containing protein KCTD17) inhibits [this gene product] [SIGNOR; PMID 25270598]
Binding partners, no direction known: CCDC13 [HuRI, IntAct; PMID 32296183]; CCDC172 [HuRI, IntAct; PMID 25416956, 31515488, 32296183]; CCDC85B [HPRD, SPIKE; PMID 16189514]; CDR2 [HuRI, IntAct; PMID 25416956, 31515488, 32296183]; DYDC1 [HuRI, IntAct; PMID 25416956, 32296183]; KIAA0753 [HuRI, IntAct; PMID 32296183]; KRT14 [HINT, HPRD; PMID 15731013, 15731016]; KRT15 [HPRD, IntAct, SPIKE; PMID 16189514, 25416956, 31515488, 17145710]; KRT16 [HINT, HPRD, HuRI; PMID 15731013, 15731018]; KRT18 [HINT, HPRD; PMID 15731013, 15731014]; KRT5 [HINT, HPRD; PMID 15731013, 15731015]; KRT6A [HINT, HPRD; PMID 15731013, 15731017]; MKRN3 [HuRI, IntAct; PMID 25416956, 31515488, 32296183]; NAB2 [HuRI, IntAct; PMID 25416956, 31515488, 32296183]; NDOR1 [HuRI, IntAct; PMID 25416956, 31515488, 32296183]; NME7 [HPRD, HuRI, IntAct, SPIKE; PMID 16189514, 25416956, 31515488, 32296183, 17145710]; TEX11 [HPRD, SPIKE; PMID 16189514, 17145710]; VIM [HPRD, SPIKE; PMID 16189514, 17145710]

Intercellular roles and location: intracellular, plasma membrane

Target: TCHP
Identifier: Q9BT92
Protein name: Trichoplein keratin filament-binding protein